iAM_Pb448: Transport of unknown mechanism
Organism: Plasmodium berghei
1 reaction.
The model file names no subsystems; reactions are grouped by the subsystem or pathway that their identifiers have in BiGG, VMH, KEGG or MetaCyc, so a group may be only a fragment of its pathway.

reaction | equation | compartment | EC | gene rule | PMID
THMtrbc: Thiamine transprot (passive - red blood cell) | Thiamin [extracellular space] <-> Thiamin [cytosol] | several | - | - | -